GLO1 (Homo sapiens): relations recorded in Recon X
These relations were computed from reaction records, so a cited paper may support only one of the underlying steps.

GLO1 catalyses a step that follows the step catalysed by ADH1A [PMID 2296157, 4436331, 7684374, 8449929, 8460164, 15987839]; ADH1B [PMID 2296157, 4436331, 7684374, 8449929, 8460164, 15987839]; ADH1C [PMID 2296157, 4436331, 7684374, 8449929, 8460164, 15987839]; ADH4 [PMID 2296157, 4436331, 7684374, 8449929, 8460164, 15987839]; ADH5 [PMID 2296157, 4436331, 7684374, 8449929, 8460164, 15987839]; ADH6 [PMID 2296157, 4436331, 7684374, 8449929, 8460164, 15987839]; ADH7 [PMID 2296157, 4436331, 7684374, 8449929, 8460164, 15987839]; ADHFE1 [PMID 2296157, 7684374, 8449929, 15987839]; AOC3 [PMID 7684374, 8449929, 10328770, 12878330]; APRT [PMID 6014, 20958, 4383524, 4391087, 7107625, 7107626 and 5 more]; CYP2E1 [PMID 1537826, 7684374, 8449929, 8853285, 16037240]; ENTPD1 [PMID 31912, 237878, 4380255, 7684374, 8449929, 8981046 and 3 more]; ENTPD2 [PMID 31912, 237878, 4380255, 7684374, 8449929, 8981046 and 3 more]; ENTPD3 [PMID 31912, 237878, 4380255, 7684374, 8449929, 8981046 and 3 more]; ENTPD8 [PMID 31912, 237878, 4380255, 7684374, 8449929, 8981046 and 3 more]; ESD [PMID 4436331, 7684374, 8449929, 8460164]; GPX2 [PMID 7684374, 8449929, 15802613, 17015272, 17015273]; GPX4 [PMID 7684374, 8449929, 15802613, 17015272, 17015273]; GSR [PMID 923580, 947404, 1569062, 4448168, 7684374, 8449929 and 3 more]; GSS [PMID 7646467, 7684374, 8449929, 9705294, 10369661]; HPRT1 [PMID 6014, 20958, 4383524, 4391087, 7107625, 7107626 and 5 more]; MECR [PMID 7684374, 8449929, 9639574, 15845418, 16600197]; NME1 [PMID 1968061, 3511062, 7684374, 8449929]; NME1-NME2 [PMID 1968061, 3511062, 7684374, 8449929]; NME2 [PMID 1968061, 3511062, 7684374, 8449929].
GLO1 catalyses a step that follows the step catalysed by NME3 [PMID 1968061, 3511062, 7684374, 8449929]; NME4 [PMID 1968061, 3511062, 7684374, 8449929]; NME5 [PMID 1968061, 3511062, 7684374, 8449929]; NME6 [PMID 1968061, 3511062, 7684374, 8449929]; NME7 [PMID 1968061, 3511062, 7684374, 8449929]; PECR [PMID 7684374, 8449929, 9639574, 15845418, 16600197]; PKLR [PMID 1968061, 3511062, 7684374, 8449929]; PKM [PMID 1968061, 3511062, 7684374, 8449929]; PTGR3 [PMID 2296157, 7684374, 8449929, 15987839]; SLC7A9 [PMID 7684374, 8449929, 11076394, 11076396, 14579113].
GLO1 catalyses a step that precedes the step catalysed by ADH1A [PMID 7684374, 8449929]; ADH1B [PMID 7684374, 8449929]; ADH1C [PMID 7684374, 8449929]; ADH4 [PMID 7684374, 8449929]; ADH5 [PMID 7684374, 8449929]; ADH6 [PMID 7684374, 8449929]; ADH7 [PMID 7684374, 8449929]; HAGH [PMID 7684374, 8449929, 8550579, 9705294, 10508780, 15117945].
GLO1 controls consumption of glutathionate(1-) [PMID 7684374, 8449929, 9705294]; methylglyoxal [PMID 7684374, 8449929, 9705294].
GLO1 controls production of (R)-S-lactoylglutathionate(1-) [PMID 7684374, 8449929, 9705294].